4-chlorocatechol degradation

Source: MetaCyc pathway diagram

Processes:
1. 4-chlorocatechol + O2 => 3-chloro-cis,cis-muconate + 2 H+
   catalysed by: TfdC; TcbC; SalD; ClcA
2. H+ + 3-chloro-cis,cis-muconate => (2R)-2-chloro-2,5-dihydro-5-oxofuran-2-acetate
   catalysed by: chloromuconate cycloisomerase II; SalC; chloromuconate cycloisomerase; TcbD; ClcB
3. (2R)-2-chloro-2,5-dihydro-5-oxofuran-2-acetate => H+ + chloride + cis-dienelactone
4. cis-dienelactone + H2O => 2-maleylacetate + H+
   catalysed by: TfdE; dienelactone hydrolase; TcbE; ClcD
5. NAD(P)H + H+ + 2-maleylacetate => 3-oxoadipate + NAD(P)+
   catalysed by: LinF; maleylacetate reductase; PnpE; MacA; maleylacetate reductase 1; TcbF; TcpD; TftE; ClcE; PcpE

Identifier: PWY-6087
